NAA40
Organism: Homo sapiens

Complexes listed under this subunit:
NAA40 x2 [PDB; PDB:7kpu, PDB:7kd7]